Relations of Homo sapiens DUSP3 in HumanCyc, through Pathway Commons
These relations were computed from reaction records, so a cited paper may support only one of the underlying steps.

DUSP3 catalyses a step that precedes the step catalysed by GALNT1 [PMID 7592619, 8690719]; GALNT10; GALNT11; GALNT12; GALNT13; GALNT14; GALNT15; GALNT16; GALNT17; GALNT18; GALNT2; GALNT3; GALNT4; GALNT5; GALNT6; GALNT7; GALNT8; GALNT9; GALNTL6; OGT [PMID 2137449]; SELENOO [PMID 30270044]; TPST1 [PMID 9501187]; TPST2.